3-Fumarylpyruvate (cpd01653) in ModelSEED biochemistry

formula C7H4O6, charge -2, mass 184.0; SMILES O=C([O-])/C=C/C(=O)CC(=O)C(=O)[O-]; InChIKey AZCFLHZUFANAOR-OWOJBTEDSA-L

Synonyms: (2E)-4,6-dioxohept-2-enedioate; fumarylpyruvate

KEGG C02514; MetaCyc CPD-277; ChEBI 16854

Formed in:
- Maleylpyruvate <=> 3-Fumarylpyruvate (rxn02728, EC 5.2.1.2, 5.2.1.4)
Consumed in:
- H2O + 3-Fumarylpyruvate => Pyruvate + H+ + Fumarate (rxn00801, EC 3.7.1.-, 3.7.1.20)